a 1,2-diacyl-sn-glycero-3-phosphoethanolamine + a 1,2-diacyl-sn-glycero-3-phosphocholine = an N-acyl-1,2-diacyl-sn-glycero-3-phosphoethanolamine + a 1-acyl-sn-glycero-3-phosphocholine + H(+)
Rhea reaction RHEA:45192

Left side:
- a 1,2-diacyl-sn-glycero-3-phosphoethanolamine [1,2-diacyl-sn-glycero-3-phosphoethanolamine zwitterion]: CHEBI:64612; formula C7H12NO8PR2, charge 0; SMILES [1*]C(=O)OC[C@H](COP(=O)([O-])OCC[NH3+])OC([2*])=O
- a 1,2-diacyl-sn-glycero-3-phosphocholine [1,2-diacyl-sn-glycero-3-phosphocholine]: CHEBI:57643; formula C10H18NO8PR2, charge 0; SMILES [1*]C(=O)OC[C@H](COP(=O)([O-])OCC[N+](C)(C)C)OC([2*])=O
Right side:
- an N-acyl-1,2-diacyl-sn-glycero-3-phosphoethanolamine [N-acylphosphatidylethanolamine(1−)]: CHEBI:62537; formula C8H10NO9PR3, charge -1; SMILES *C(=O)NCCOP(=O)([O-])OC[C@@H](COC([1*])=O)OC([2*])=O
- a 1-acyl-sn-glycero-3-phosphocholine [1-O-acyl-sn-glycero-3-phosphocholine]: CHEBI:58168; formula C9H19NO7PR, charge 0; SMILES [1*]C(=O)OC[C@@H](O)COP(=O)([O-])OCC[N+](C)(C)C
- H(+) [hydron]: CHEBI:15378; formula H, charge 1; SMILES [H+]
Reaction SMILES (left to right): [1*]C(=O)OC[C@H](COP(=O)([O-])OCC[NH3+])OC([2*])=O.[1*]C(=O)OC[C@]([H])(COP(=O)([O-])OCC[N+](C)(C)C)OC([2*])=O>>*C(=O)NCCOP(=O)([O-])OC[C@@H](COC([1*])=O)OC([2*])=O.[1*]C(=O)OC[C@@H](O)COP(=O)([O-])OCC[N+](C)(C)C.[H+]
Status: approved, chemically balanced.
Specific form of: a 1,2-diacyl-sn-glycero-3-phosphoethanolamine + a 1,2-diacyl-sn-glycero-3-phosphocholine = an N-acyl-1,2-diacyl-sn-glycero-3-phosphoethanolamine + a monoacyl-sn-glycero-3-phosphocholine + H(+) (RHEA:44656)
General form of 4 reaction(s):
- 1,2-di-(9Z-octadecenoyl)-sn-glycero-3-phosphoethanolamine + 1,2-dihexadecanoyl-sn-glycero-3-phosphocholine = N-hexadecanoyl-1,2-di-(9Z-octadecenoyl)-sn-glycero-3-phosphoethanolamine + 1-hexadecanoyl-sn-glycero-3-phosphocholine + H(+) (RHEA:45176)
- 1-hexadecanoyl-2-(5Z,8Z,11Z,14Z-eicosatetraenoyl)-sn-glycero-3-phosphocholine + 1,2-di-(9Z-octadecenoyl)-sn-glycero-3-phosphoethanolamine = N-(5Z,8Z,11Z,14Z-eicosatetraenoyl)-1,2-di-(9Z-octadecenoyl)-sn-glycero-3-phosphoethanolamine + 1-hexadecanoyl-sn-glycero-3-phosphocholine + H(+) (RHEA:45476)
- 1,2-diheptadecanoyl-sn-glycero-3-phosphoethanolamine + 1-(9Z-octadecenoyl)-2-hexadecanoyl-sn-glycero-3-phosphocholine = 1,2-diheptadecanoyl-sn-glycero-3-phospho-N-hexadecanoyl-ethanolamine + 1-(9Z-octadecenoyl)-sn-glycero-3-phosphocholine + H(+) (RHEA:53524)
- 1-hexadecanoyl-2-(9Z-octadecenoyl)-sn-glycero-3-phosphocholine + 1,2-di-(9Z-octadecenoyl)-sn-glycero-3-phosphoethanolamine = N,1,2-tri-(9Z-octadecenoyl)-sn-glycero-3-phosphoethanolamine + 1-hexadecanoyl-sn-glycero-3-phosphocholine + H(+) (RHEA:56504)

Enzymes curated in Swiss-Prot (4 proteins, 3 organisms):
- Homo sapiens (Human): PLAAT5, Phospholipase A and acyltransferase 5 (Q96KN8; physiological direction left-to-right; experimental; PMID:19000777); PLAAT2, Phospholipase A and acyltransferase 2 (Q9NWW9; physiological direction left-to-right; experimental; PMID:19615464)
- Mus musculus (Mouse): Plaat5, Phospholipase A and acyltransferase 5 (Q9CPX5; physiological direction left-to-right; experimental; PMID:19000777)
- Rattus norvegicus (Rat): Plaat5, Phospholipase A and acyltransferase 5 (Q4KLN5; physiological direction left-to-right; by similarity)

Literature: PMID:19615464
